Transcription factor: Rala (Ras like proto-oncogene A)
Species: Mus musculus
Database: TRRUST v2
Content: regulatory links found by sentence-based text mining and checked by hand

Targets, direction not stated (1):
- Fos (Fos proto-oncogene, AP-1 transcription factor subunit): PMID 9053849
